# Ncoa5 (nuclear receptor coactivator 5)

Organism: Mus musculus
Source: TRRUST v2
Content: regulatory links found by sentence-based text mining and checked by hand

Targets, direction not stated (1):
- Myc (Myc proto-oncogene, bHLH transcription factor): PMID 15073177
